LEFTY1 (Homo sapiens): relations recorded in Comparative Toxicogenomics Database
Gene-to-gene relations here were derived automatically, often by joining two papers through a shared chemical. They need not mean that one gene acts on the other.

LEFTY1 has its expression controlled by ESR1 [PMID 25136773]; NR1I2 [PMID 21127053]; NR3C1 [PMID 25136773].
LEFTY1 is affected by 17beta-estradiol [PMID 18692832, 23019147]; 4,4'-sulfonyldiphenol [PMID 33476716]; 5-aza-2'-deoxycytidine [PMID 23300844]; aflatoxin B1 [PMID 21632981, 21641981]; aldehyde [PMID 25014914]; benzo[a]pyrene [PMID 20106945, 21632981, 21715664, 27195522]; bisphenol A [PMID 26604029, 30951980, 32156529]; butanal [PMID 26079696]; cisplatin [PMID 23300844]; copper(II) sulfate [PMID 19549813]; dexamethasone [PMID 25136773]; ethanol [PMID 23378141]; fulvestrant [PMID 25136773]; genistein [PMID 25136773]; mifepristone [PMID 25136773]; pentanal [PMID 26079696]; progesterone [PMID 26604029]; propanal [PMID 26079696]; rifampicin [PMID 21127053]; rotenone [PMID 29955902]; silicon dioxide [PMID 23806026, 25895662]; triclosan [PMID 26604029]; valproic acid [PMID 19136453, 21427059, 22045034, 25979313, 29154799].